Relations of Homo sapiens PLD2 in Comparative Toxicogenomics Database, through Pathway Commons
This database curates links between chemicals and genes. Its gene-to-gene pairs are inferred by rule, often only because both genes are linked to the same chemical, so the cited papers may not show a direct effect.

PLD2 catalyses a step that precedes the step catalysed by ABCC4 [PMID 17640750, 22155354, 27659809]; APP [PMID 17640750, 28721267]; CES1 [PMID 8049197, 11015575, 12773168, 16118212]; CGA [PMID 17640750, 21251947, 25016925]; CYP11A1 [PMID 10888668, 11226075, 16054388, 16118212, 16199348, 19900470]; CYP27A1 [PMID 8078928, 8443234, 8496670, 9215552, 9660774, 11408283 and 8 more]; CYP3A4 [PMID 16118212]; CYP46A1 [PMID 14640697, 16118212, 19286353]; CYP4A11 [PMID 17640750, 23747687]; CYP7A1 [PMID 1175606, 7925343, 11013305, 12700418, 15696852, 16118212]; EGFR [PMID 16213893, 17640750]; F2 [PMID 17640750, 26385185]; FGFR4 [PMID 15750181, 16118212]; IL1B [PMID 11882577, 12681956, 15180920, 17605605, 17640750, 21878375 and 2 more]; IL4 [PMID 17640750, 19767084, 23688403]; LCAT [PMID 4847537, 16118212]; PLA2G4A [PMID 8530346, 9140189, 9582313, 9761774, 12359733, 17640750 and 2 more]; PTGS2 [PMID 17640750, 18187276, 20850495, 21913898]; TMEM97 [PMID 16118212, 18070364]; TNF [PMID 16784723, 17192516, 17640750, 18549505, 21334316, 32613688].
PLD2 changes the state of ATF1 [PMID 12164941, 17640750]; ATF3 [PMID 17640750, 30409902]; BAX [PMID 17640750]; CASP3 [PMID 16118212, 17640750, 25094029, 28275691, 35385781]; CASP9 [PMID 17640750, 25094029]; CCL2 [PMID 17640750, 21913898]; CCL3 [PMID 17640750, 21913898]; CCL4 [PMID 17640750, 21913898]; CLEC4E [PMID 16118212, 26296894]; CREB1 [PMID 12164941, 17640750]; CXCL10 [PMID 17640750, 21913898]; CXCL8 [PMID 17640750, 17709599, 18832182, 21533553, 23526216]; CYP19A1 [PMID 17640750, 19001523, 20351196, 30409902]; DDIT3 [PMID 17640750, 17709599]; EP300 [PMID 17640750, 30409902]; ESRRA [PMID 17640750, 20351196]; HIF1A [PMID 17640750, 30409902]; HPGD [PMID 17640750, 25526675]; IL12A [PMID 11369638, 17640750]; IL12B [PMID 11369638, 17640750]; IL13 [PMID 15788148, 17640750]; IL4 [PMID 15788148, 17640750]; IL5 [PMID 15788148, 17640750]; IL6 [PMID 15379866, 17640750, 20388727, 21533553, 21803157]; MAPK1 [PMID 1330321, 7898932, 7992057, 8223433, 8226933, 8248196 and 69 more].
PLD2 changes the state of MAPK3 [PMID 1330321, 7898932, 7992057, 8223433, 8226933, 8248196 and 69 more]; MMP9 [PMID 17640750, 19880272]; NR1I3 [PMID 16051528, 16118212]; NR2F2 [PMID 17640750, 19001523]; NR5A1 [PMID 17640750, 19001523]; PARP1 [PMID 17640750, 19289254]; PPARA [PMID 11779144, 16118212]; PTGDR [PMID 9579725, 17640750, 27636113]; PTGER1 [PMID 17640750, 20335389]; PTGER2 [PMID 17640750, 27636113, 30102254]; PTGER3 [PMID 17242161, 17640750, 30102254]; PTGS2 [PMID 12164941, 17640750]; PTK2 [PMID 12837940, 16118212, 16396944, 17640750, 35385781]; PTK2B [PMID 16236484]; RXRA [PMID 11779144, 16118212]; SIRT1 [PMID 17640750, 30409902]; SREBF1 [PMID 16118212, 27324795]; SREBF2 [PMID 16118212, 27324795]; STAR [PMID 17640750, 19001523]; TNF [PMID 15379866, 17640750, 20388727, 21803157, 21913898, 25866079]; TP53 [PMID 17640750, 18446786]; VDR [PMID 16051528, 16118212]; VEGFA [PMID 17640750, 18832182]; WT1 [PMID 17640750, 19001523].
PLD2 controls expression of IL2 [PMID 18423386]; PTGS2 [PMID 15210717, 17640750].
PLD2 controls production of prostaglandin E2 [PMID 17640750].
PLD2 has its state changed by AQP7 [PMID 11972053, 32406909]; AQP9 [PMID 11972053, 19341753, 32406909]; AS3MT [PMID 28537708, 32406909]; CTSL [PMID 23968587, 32406909]; GSTO1 [PMID 16930657, 32406909]; PNP [PMID 12928150, 19248796, 32406909]; SLCO1B1 [PMID 16479312, 32406909].
PLD2 is affected by 2,3,7,8-tetrachlorodibenzodioxine [PMID 21570461, 22298810, 22574217, 23152189]; 2-naphthylamine [PMID 18247414]; FR900359 [PMID 37730182]; Goe 6976 [PMID 15210717]; Ilimaquinone [PMID 17897952]; N-acetyl-L-cysteine [PMID 17640750]; Nicotine [PMID 18247414]; SB 203580 [PMID 15210717]; acrylamide [PMID 32763439]; arsenite(3-) [PMID 32406909]; atrazine [PMID 22378314]; benzo[a]pyrene [PMID 18247414]; beta-endorphin [PMID 23965172]; butan-1-ol [PMID 17897952]; calcitriol [PMID 21592394]; cisplatin [PMID 27392435]; cobalt dichloride [PMID 17640750]; fentanyl [PMID 23965172]; leflunomide [PMID 28988120]; loperamide [PMID 23965172]; methadone [PMID 23965172]; sunitinib [PMID 31533062]; testosterone [PMID 21592394, 33359661].
PLD2 is in a complex with G3BP1.